Rational synthesis of an atomically precise carboncone under mild conditions
Rational synthesis of an atomically precise carboncone under mild conditions. Zheng-Zhong Zhu, et al. Sci Adv. 2019 Aug;5(8):eaaw0982. PMC6707775, F3

Here, ∆E≠ represents the energy barrier for each step of cyclization. The NICS values of the rings in all intermediate products from A1 to A11 are presented.
